One subsystem of OptFlux repository model iAP358, a genome-scale metabolic model of an organism that the file does not name: 10 reactions.

1. panE
   (R)-pantoate + NADP(+) ⇌ 2-dehydropantoate + NADPH  (cytoplasm)

2. acpS
   CoA ⇌ adenosine 3',5'-bisphosphate + acyl-carrier protein  (cytoplasm)

3. ydiD
   H2O + acyl-carrier protein ⇌ apo-ACP + pantetheine 4'-phosphate  (cytoplasm)

4. acpD
   H2O + acyl-carrier protein ⇌ apo-ACP + pantetheine 4'-phosphate  (cytoplasm)

5. acpS
   CoA + apo-ACP ⇌ adenosine 3',5'-bisphosphate + acyl-carrier protein  (cytoplasm)

6. acpD
   H2O + acyl-carrier protein ⇌ pantetheine 4'-phosphate  (cytoplasm)

7. kdtB
   ATP + pantetheine 4'-phosphate ⇌ dephospho-CoA + diphosphate  (cytoplasm)

8. yggA
   ATP + dephospho-CoA → CoA + ADP  (cytoplasm)

9. ydiD
   H2O + acyl-carrier protein ⇌ pantetheine 4'-phosphate  (cytoplasm)

10. coaA
   ATP + pantothenate → ADP + pantetheine 4'-phosphate  (cytoplasm)

Subsystem: Pantothenate and CoA biosynthesis